Intracellular demand in Escherichia coli DH1
Subsystem of iEcDH1_1363, a genome-scale metabolic model of Escherichia coli DH1. It holds 7 reactions.
The model file names no subsystems; reactions are grouped by the subsystem or pathway that their identifiers have in BiGG, VMH, KEGG or MetaCyc, so a group may be only a fragment of its pathway.

Boundary reactions, cytosol, leaves the system: P-Cresol; 5'-deoxyribose; Aminoacetaldehyde; S-Adenosyl-4-methylthio-2-oxobutanoate; (2R,4S)-2-methyl-2,3,3,4-tetrahydroxytetrahydrofuran; Oxamate.
Boundary reactions, periplasm, leaves the system: 2 3 2'3' Tetrakis beta hydroxymyristoyl D glucosaminyl 1 6 beta D glucosamine 1 4' bisphosphate.